Ferroptosis regulation and oncogenic mutations in glioma
Genetic mutations governing ferroptosis sensitivity and resistance: a precision approach to cancer therapy. Peyman Tabnak, et al. Cell Death Dis. 2026 Dec;17(1). PMC13315318, F7

IDH1 mutations drive the production of D-2-HG, which suppresses GPX4, leading to lipid peroxidation and ferroptotic susceptibility. However, mutant IDH1 also activates the AKT pathway, inhibiting GSK3β and stabilizing Nrf2, which enhances antioxidant defenses and ferroptosis resistance. p53 mutations (R273H) further potentiate ferroptosis evasion by increasing Nrf2-dependent expression of SLC7A11 and GPX4, thereby mitigating oxidative stress. Additionally, downregulation of NDUFA1 disrupts mitochondrial function, contributing to ferroptotic vulnerability. These findings highlight key molecular interactions that shape ferroptosis sensitivity in glioma and offer potential therapeutic targets for treatment

Possible Homo sapiens genes, matched automatically to the figure's text: NDUFA1, IDH1, GPX4, SLC7A11
